AMP biosynthesis via de novo pathway in Rhizobium etli (strain CIAT 652)

Class: Purine metabolism

Sub-pathway: AMP from IMP
Step 1 of 2: Adenylosuccinate synthetase, gene purA (RHECIAT_CH0003588), UniProt B3PY13, EC 6.3.4.4
  IMP + L-aspartate + GTP = N(6)-(1,2-dicarboxyethyl)-AMP + GDP + phosphate + 2 H(+) [RHEA:15753]
  Cofactors: Mg(2+)
  Location: Cytoplasm
  Evidence for the pathway: by sequence model
